MNXR206205: reaction in the MetaNetX namespace

Reaction: phosphatidate(2-) [side 1] = phosphatidate(2-) [side 2]
Mass and charge balanced. Transport between compartments.
Compounds:
- phosphatidate(2-) (MNXM1564049; vmhM:pa_hs), C5H5O8P*2, charge -2, SMILES [*]C(=O)OCC(COP(=O)([O-])[O-])OC([*])=O

The same reaction in each source database:
- VMH PA_HSter: phosphatidate(2-) [cytosol] => phosphatidate(2-) [endoplasmic reticulum]
- VMH PA_HStg: phosphatidate(2-) [cytosol] => phosphatidate(2-) [Golgi]
- VMH PA_HStm: phosphatidate(2-) [cytosol] => phosphatidate(2-) [mitochondrion]
- VMH PA_HStn: phosphatidate(2-) [cytosol] => phosphatidate(2-) [nucleus]
